MNXR200892: reaction in the MetaNetX namespace

Reaction: 2 S-adenosyl-L-homocysteine (MNXM1102167) + (5S)-3-[(2E,6R,8E,10E,12E)-2,6-dimethyltetradeca-2,8,10,12-tetraenoyl]-5-(hydroxymethyl)pyrrolidine-2,4-dione (MNXM1129105) + diphosphate (MNXM11) + 7 CO2 (MNXM13) + 8 NADP(+) (MNXM5) + 8 CoA (MNXM727276) + AMP (MNXM728294) + 6 H2O (WATER) = acetyl-CoA (MNXM1104266) + 7 malonyl-CoA (MNXM1106093) + 2 S-adenosyl-L-methionine (MNXM1363767) + 11 H(+) (MNXM1) + ATP (MNXM3) + L-serine (MNXM737787) + 8 NADPH (MNXM738702)
Mass and charge balanced.

The same reaction in each source database:
- Rhea 67324: L-serine + 7 malonyl-CoA + acetyl-CoA + 2 S-adenosyl-L-methionine + 8 NADPH + ATP + 11 H(+) = (5S)-3-[(2E,6R,8E,10E,12E)-2,6-dimethyltetradeca-2,8,10,12-tetraenoyl]-5-(hydroxymethyl)pyrrolidine-2,4-dione + AMP + 2 S-adenosyl-L-homocysteine + 7 CO2 + diphosphate + 8 NADP(+) + 8 CoA + 6 H2O
